Cadherin-18 (gene CDH18, UniProt Q08DJ5, BMDBP02803)

Organism: Bos taurus
Type: enzyme
General function: Involved in calcium ion binding
Specific function: Cadherins are calcium-dependent cell adhesion proteins. They preferentially interact with themselves in a homophilic manner in connecting cells; cadherins may thus contribute to the sorting of heterogeneous cell types (By similarity).

Associated metabolites:
Calcium